Thermodynamics of the reactions of formate dehydrogenase (EC 1.2.1.2), NIST TECRDB

formate(aq) + NAD(aq) + H2O(l) = carbon dioxide(aq) + NADH(aq)
  Rekharsky M.V.; Egorov A.M.; Gal'chenko G.L.; Berezin I.V.; Dokl. Akad. Nauk. SSSR; 249 1156 (1979). Method: calorimetry. Buffer: sodium phosphate (0.050 mol dm-3).
  - T 298.15 K, pH 7.48, rating B
  - T 298.15 K, pH 8.01, rating B
  - T 298.15 K, pH 6.44, rating B
  - T 298.15 K, pH 6.02, rating B
formate(aq) + NAD(aq) + H2O(l) = carbon dioxide(aq) + NADH(aq)
  Ruschig U.; M|ller U.; Willnow P.; Hvpner T.; Eur. J. Biochem.; 70 325 (1976). Method: spectrophotometry. Buffer: histidine hydrochloride (0.071 mol dm-3).
  - K' 420, T 298.15 K, pH 6.2, rating D
formate(aq) + NAD(aq) + H2O(l) = carbon dioxide(aq) + NADH(aq)
  Rekharsky M.V.; Egorov A.M.; Gal'chenko G.L.; Berezin I.V.; Zh. Obsch. Khim. 50 2364 (1980); J. Gen. Chem. USSR Engl. Transl.; 50 1917 (1980). Method: calorimetry. Buffer: sodium phosphate (0.050 mol dm-3).
  - T 298.15 K, pH 6.02, rating B
  - T 298.15 K, pH 7.48, rating B
  - T 298.15 K, pH 8.01, rating B
  - T 298.15 K, pH 6.44, rating B